Pathway figure: RXFP3 in DNA damage response and repair
Paper: The RXFP3 receptor is functionally associated with cellular responses to oxidative stress and DNA damage. Jaana van Gastel, et al. Aging (Albany NY). 2019 Dec 15;11(23):11268-11313. PMC6932917, F10
Automatic matches of the figure's words to Homo sapiens gene names (unchecked): RLN3, H2AX, ATM, PARP1, RXFP3, BRCA1, GIT2, MDC1, MRE11, PRKDC, BRCA2, RAD51

Caption: RXFP3 in DNA damage response and repair. (A) With DNA damage in the form of a double strand break (DSB), the cell has several mechanisms to respond and thus repair itself. The damage is recognized by the MRE11-RAD50-NBS1 complex (MRN complex), which recruits and activates ATM (Ataxia Telangiectasia Mutated), which is autophosphorylated. ATM, in turn phosphorylates multiple damage-associated proteins. H2AX (a variant of the histone H2A family) phosphorylation (generating γ-H2AX) allows for the recruitment of MDC1 (Mediator of Damage Checkpoint protein 1), also a phosphorylation substrate of ATM. Phosphorylated MDC1 serves as a scaffold for the recruitment of other proteins required for the activation of BRCA1 by ATM, thus promoting cell cycle arrest and DNA repair. BRCA1, in turn, then interacts with multiple proteins, i.e. p53, RAD50, RAD51, ATM, NSB1 and BRCA2, to modulate DNA repair, transcription, and the cell cycle. Phosphorylation of BRCA1 by ATM activates DNA repair through homologous recombination, in cooperation with BRCA2 and RAD51. Additionally, BRCA1 recruits the MRN-complex to the sites of DNA damage. ATM furthermore phosphorylates the aging keystone GIT2 promotes the repair of DNA damage via the stabilization of repair factor BRCA1, in the repair complex. GIT2 then allows the formation of a nuclear DSB focus dependent on H2AX, ATM, and MRE11. Also GIT2 is a strong interactor of the cell cycle checkpoint protein p53 and PARP1. PARPs play a pivotal role in DNA damage detection and repair, by the formation of ADP-ribose ribosylation complexes, allowing the recruitment of DDR proteins to the damaged DNA. After the DNA has been repaired, γ-H2AX is dephosphorylated by PP2A, a phosphatase. (B) Cells exploit two major DSB repair pathways, i) ATM-dependent homologous recombination (HR), and ii) PRKDC-mediated Non-homologous end joining (NHEJ). In the absence of a functional ATM, it seems cells are able to rely on functional PRKDC signaling for their survival, thus using the NHEJ pathway as a backup pathway for DSB repair [].
